# WNT4
Type: protein
Organism: Homo sapiens
Identifier: P56705
Protein name: Protein Wnt-4

Curated causal relations that act on it:
1. SOSTDC1 (Sclerostin domain-containing protein 1) down-regulates the activity of WNT4 (indirect).
  Evidence (PMID 22829579; Mus musculus): Our laboratory identified an almost twofold upregulation of sclerostin domain-containing 1 (Sostdc1; also referred to as WISE, USAG-1, ectodin), a dual Bmp/Wnt inhibitor, in postnatal day (P)1 pancreata from transgenic mice misexpressing hepatocyte nuclear factor (Hnf)6 in islet endocrine cells.
2. SFRP1 (Secreted frizzled-related protein 1) down-regulates WNT4 by binding.
  Evidence (PMID 11287180; Homo sapiens, kidney): Sfrp-1 binds wnt-4 with considerable avidity and inhibits the dna-binding activity of tcf, an effector of wnt signaling,